Curated chemical-gene interactions, Comparative Toxicogenomics Database
Organism: Rattus norvegicus

The compound results in increased expression of mRNA:
- Acadm, Pdk4, Ppara, Ppargc1a, Ppargc1b (PMID 23056435)
- Acox1 (PMID 18320257)
- Cpt1a (PMID 11171094)
- Lrat (PMID 12576510)
- Ptgs2 (PMID 14563831)
- Ucp2 (PMID 11341955)

The compound results in decreased expression of mRNA:
- Acaca, Acly, Fasn, Srebf1 (PMID 14563831)
- Acmsd (PMID 18320257)

Interactions in context:
- AGER protein results in increased susceptibility to [Azoxymethane co-treated with Glucose co-treated with the compound] (PMID 22467055)
- Glucose promotes the reaction [the compound promotes the reaction [Azoxymethane results in increased expression of AGER protein]] (PMID 22467055)
- the compound promotes the reaction [Azoxymethane results in increased expression of AGER protein] (PMID 22467055)
- the compound promotes the reaction [Glucose promotes the reaction [Azoxymethane results in increased expression of AGER protein]] (PMID 22467055)
- Losartan inhibits the reaction [Glucose promotes the reaction [the compound promotes the reaction [Azoxymethane results in increased expression of AGER protein]]] (PMID 22467055)
- Losartan inhibits the reaction [the compound promotes the reaction [Glucose promotes the reaction [Azoxymethane results in increased expression of AGER protein]]] (PMID 22467055)
- Metformin inhibits the reaction [Glucose promotes the reaction [the compound promotes the reaction [Azoxymethane results in increased expression of AGER protein]]] (PMID 22467055)
- Metformin inhibits the reaction [the compound promotes the reaction [Glucose promotes the reaction [Azoxymethane results in increased expression of AGER protein]]] (PMID 22467055)
- the compound affects the reaction [Azoxymethane affects the expression of BCL2 protein] (PMID 22467055)
- [the compound co-treated with Glucose] affects the reaction [Azoxymethane affects the expression of BCL2 protein] (PMID 22467055)
- the compound inhibits the reaction [amyloid beta-protein (1-42) results in decreased activity of CAT protein] (PMID 34111468)
- [Oleic Acid co-treated with the compound] results in increased expression of CD36 mRNA (PMID 28552552)
- the compound inhibits the reaction [amyloid beta-protein (1-42) results in decreased expression of CHRNA7 mRNA] (PMID 34111468)
- the compound inhibits the reaction [amyloid beta-protein (1-42) results in increased expression of GRIN2A mRNA] (PMID 34111468)
- the compound inhibits the reaction [amyloid beta-protein (1-42) results in increased expression of GRIN2B mRNA] (PMID 34111468)
- the compound inhibits the reaction [amyloid beta-protein (1-42) results in increased expression of IL1B mRNA] (PMID 34111468)
- the compound inhibits the reaction [amyloid beta-protein (1-42) results in increased expression of IL6 mRNA] (PMID 34111468)
- the compound affects the reaction [Azoxymethane affects the expression of MMP9 protein] (PMID 22467055)
- [the compound co-treated with Glucose] affects the reaction [Azoxymethane affects the expression of MMP9 protein] (PMID 22467055)
- the compound inhibits the reaction [amyloid beta-protein (1-42) results in increased expression of NFKB1 mRNA] (PMID 34111468)
- the compound affects the reaction [Azoxymethane affects the expression of NOS2 protein] (PMID 22467055)
- [the compound co-treated with Glucose] affects the reaction [Azoxymethane affects the expression of NOS2 protein] (PMID 22467055)
- the compound binds to and results in increased activity of PPARB protein (PMID 16731579)
- the compound binds to and results in increased activity of PPARG protein (PMID 16731579)
- the compound inhibits the reaction [amyloid beta-protein (1-42) results in increased expression of TNF mRNA] (PMID 34111468)
- [the compound co-treated with Glucose] affects the reaction [Azoxymethane affects the expression of VEGFA protein] (PMID 22467055)

Effects on cell and tissue processes:
- Dimethoate promotes the reaction [the compound results in decreased 17-beta-hydroxysteroid dehydrogenase (NADP+) activity], in Testis, Leydig Cells (PMID 22476691)
- the compound results in decreased 17-beta-hydroxysteroid dehydrogenase (NADP+) activity, in Testis, Leydig Cells (PMID 22476691)
- capsazepine inhibits the reaction [the compound results in increased behavioral response to chemical pain] (PMID 23006841)
- Ketoconazole inhibits the reaction [[the compound co-treated with Freund's Adjuvant] results in increased behavioral response to chemical pain] (PMID 23006841)
- [the compound co-treated with Freund's Adjuvant] results in increased behavioral response to chemical pain (PMID 23006841)
- [Dimethoate co-treated with the compound] results in decreased cholesterol biosynthetic process, in Testis, Leydig Cells, Mitochondria (PMID 22476691)
- eleostearic acid inhibits the reaction [[sodium arsenite affects fatty acid homeostasis] which results in decreased abundance of the compound], in Kidney (PMID 23422533)
- [Fluorocarbons results in decreased fatty acid homeostasis] which results in decreased abundance of the compound, in Testis (PMID 34081457)
- punicic acid inhibits the reaction [[sodium arsenite affects fatty acid homeostasis] which results in decreased abundance of the compound], in Kidney (PMID 23422533)
- [sodium arsenite affects fatty acid homeostasis] which results in decreased abundance of the compound, in Kidney (PMID 23422533)
- [bisphenol A affects fatty acid metabolic process] which results in increased abundance of the compound, in Testis (PMID 36835180)
- [daidzein affects fatty acid metabolic process] which results in increased abundance of the compound, in Plasma (PMID 39954026)
- Fatty Acids, Omega-3 inhibits the reaction [[[Folic Acid co-treated with Vitamin B 12 deficiency] affects fatty acid metabolic process] which results in increased abundance of the compound], in Liver (PMID 22133376)
- Fatty Acids, Omega-3 inhibits the reaction [[Vitamin B 12 deficiency affects fatty acid metabolic process] which results in increased abundance of the compound], in Liver (PMID 22133376)
- [Folic Acid affects fatty acid metabolic process] which results in increased abundance of the compound, in Liver (PMID 22133376)
- [[Folic Acid co-treated with Vitamin B 12 deficiency] affects fatty acid metabolic process] which results in increased abundance of the compound, in Liver (PMID 22133376)
- [Vitamin B 12 deficiency affects fatty acid metabolic process] which results in increased abundance of the compound, in Liver (PMID 22133376)
- the compound inhibits the reaction [[amyloid beta-protein (1-42) affects glutathione metabolic process] which results in decreased abundance of Glutathione], in Hippocampus (PMID 34111468)
- Dimethoate promotes the reaction [the compound results in increased lipid catabolic process], in Testis, Leydig Cells, Mitochondria (PMID 22476691)
- the compound inhibits the reaction [[amyloid beta-protein (1-42) affects lipid catabolic process] which results in increased abundance of Malondialdehyde], in Hippocampus (PMID 34111468)
- the compound results in increased lipid catabolic process, in Testis, Leydig Cells, Mitochondria (PMID 22476691)
- the compound promotes the reaction [Paraquat results in increased membrane lipid catabolic process], in Hepatocytes, Cells, Cultured (PMID 7616398)
- the compound inhibits the reaction [amyloid beta-protein (1-42) affects memory] (PMID 34111468)
- the compound inhibits the reaction [amyloid beta-protein (1-42) results in increased neuron death], in CA1 Region, Hippocampal, Pyramidal Cells (PMID 34111468)
- the compound inhibits the reaction [[amyloid beta-protein (1-42) affects nitric oxide metabolic process] which results in increased abundance of Nitric Oxide], in Hippocampus (PMID 34111468)
- Ketoconazole inhibits the reaction [the compound results in increased positive regulation of cytosolic calcium ion concentration], in Trigeminal Ganglion (PMID 23006841)
- the compound results in increased positive regulation of cytosolic calcium ion concentration, in Trigeminal Ganglion (PMID 23006841)
- [lard affects regulation of fatty acid metabolic process] which results in increased abundance of the compound, in Mammary Glands, Animal (PMID 26115784)
- [Thioacetamide affects regulation of fatty acid metabolic process] which results in decreased abundance of the compound, in Serum (PMID 26222700)
- [Thioacetamide affects regulation of fatty acid metabolic process] which results in increased abundance of the compound, in Liver (PMID 26222700)
- [Cisplatin affects regulation of metabolic process] which results in increased abundance of the compound, in Kidney (PMID 31926187)
- [Vitamin E affects regulation of metabolic process] which results in increased abundance of the compound, in Serum (PMID 28923436)
- Dimethoate promotes the reaction [the compound results in decreased steroid delta-isomerase activity], in Testis, Leydig Cells (PMID 22476691)
- the compound results in decreased steroid delta-isomerase activity, in Testis, Leydig Cells (PMID 22476691)
- the compound results in decreased testosterone biosynthetic process, in Testis, Leydig Cells (PMID 22476691)
- [INS1 protein co-treated with Glucose] promotes the reaction [[Oleic Acid co-treated with the compound] results in increased triglyceride biosynthetic process], in Hepatocytes, Cell Line (PMID 28552552)
- [Oleic Acid co-treated with the compound] results in increased triglyceride biosynthetic process, in Pancreas, Cell Line, Tumor (PMID 28552552)
- [Oleic Acid co-treated with the compound] results in increased triglyceride biosynthetic process, in Hepatocytes, Cell Line (PMID 28552552)
- [Streptozocin affects unsaturated fatty acid biosynthetic process] which results in decreased abundance of the compound, in Intestines (PMID 31009641)
- Zinc inhibits the reaction [[Streptozocin affects unsaturated fatty acid biosynthetic process] which results in decreased abundance of the compound], in Intestines (PMID 31009641)

Compound: Linoleic Acid (MeSH D019787)
